alpha-N-acetyl-9-O-acetylneuraminosyl-(2->8)-N-acetyl-alpha-neuraminosyl-(2->8)-N-acetyl-alpha-neuraminosyl-(2->3)-beta-D-galactosyl-(1->4)-beta-D-glucosyl-(11')-ceramide(3-)

SwissLipids class SLM:000782044.
Parent class: Ganglioside
Formula: C51H77N4O38R2
SMILES: O([C@@H]1[C@H]([C@H](O[C@@H]2[C@H](O[C@@H](OC[C@@H]([C@@H](*)O)NC(=O)*)[C@@H]([C@H]2O)O)CO)O[C@@H]([C@@H]1O)CO)O)[C@]3(O[C@]([C@@H]([C@H](C3)O)NC(C)=O)([C@@H]([C@H](O[C@]4(O[C@]([C@@H]([C@H](C4)O)NC(C)=O)([C@@H]([C@@H](CO)O[C@]5(O[C@]([C@@H]([C@H](C5)O)NC(C)=O)([C@@H]([C@@H](COC(C)=O)O)O)[H])C(=O)[O-])O)[H])C(=O)[O-])CO)O)[H])C([O-])=O
ChEBI: CHEBI:142349
Subclasses: Ganglioside Ac-O-9-GT3(d18:1(4E)); Ganglioside Ac-O-9-GT3(d18:0); Ganglioside Ac-O-9-GT3(t18:0); Ganglioside Ac-O-9-GT3(d20:0); Ganglioside Ac-O-9-GT3(d20:1(4E))